MNXR102443: Phosphatidylethanolamine transport via ABC system (n-C14:1, periplasm)

Reaction: H(+) (MNXM1) [side 1] + Phosphatidylethanolamine (ditetradec-7-enoyl, n-C14:1) (MNXM3693) [side 2] + ADP (MNXM40333) [side 1] + phosphate (MNXM9) [side 1] = Phosphatidylethanolamine (ditetradec-7-enoyl, n-C14:1) (MNXM3693) [side 1] + ATP (MNXM3) [side 1] + H2O (WATER) [side 1]
Mass and charge balanced. Transport between compartments.

The same reaction in each source database:
- BiGG PE141abcpp (Phosphatidylethanolamine transport via ABC system (n-C14:1, periplasm)): ADP C10H12N5O10P2 [cytosol] + H+ [cytosol] + Phosphate [cytosol] + Phosphatidylethanolamine (ditetradec-7-enoyl, n-C14:1) [periplasm] = ATP C10H12N5O13P3 [cytosol] + H2O H2O [cytosol] + Phosphatidylethanolamine (ditetradec-7-enoyl, n-C14:1) [cytosol]
